# indoleamine 2,3-dioxygenase
EC 1.13.11.52
Class: Oxidoreductases > Acting on single donors with incorporation of molecular oxygen (oxygenases) > With incorporation of two atoms of oxygen
Systematic name: D-tryptophan:oxygen 2,3-oxidoreductase (ring-opening)
Also called: IDO (ambiguous); tryptophan pyrrolase (ambiguous); D-tryptophan:oxygen 2,3-oxidoreductase (decyclizing)

Reaction
(1) D-tryptophan + O2 = N-formyl-D-kynurenine
(2) L-tryptophan + O2 = N-formyl-L-kynurenine

Reactions in KEGG
L-Tryptophan + Oxygen <=> L-Formylkynurenine (R00678)
5-Hydroxy-L-tryptophan + Oxygen <=> 5-Hydroxy-N-formylkynurenine (R02702)
Serotonin + Oxygen <=> Formyl-5-hydroxykynurenamine (R02909)
Melatonin + Oxygen <=> Formyl-N-acetyl-5-methoxykynurenamine (R03628)
D-Tryptophan + Oxygen <=> N-Formyl-D-kynurenine (R07362)

Substrates
D-tryptophan; O2; L-tryptophan

Products
N-formyl-D-kynurenine; N-formyl-L-kynurenine

Pathways
Tryptophan metabolism (map00380)
Metabolic pathways (map01100)

Comment
A protohemoprotein. Requires ascorbic acid and methylene blue for activity. This enzyme has broader substrate specificity than EC 1.13.11.11, tryptophan 2,3-dioxygenase [1]. It is induced in response to pathological conditions and host-defense mechanisms and its distribution in mammals is not confined to the liver [2]. While the enzyme is more active with D-tryptophan than L-tryptophan, its only known function to date is in the metabolism of L-tryptophan [2,6]. Superoxide radicals can replace O2 as oxygen donor [4,7].

Orthologs
indoleamine 2,3-dioxygenase (IDO, INDO, K00463): human IDO2, IDO1; budding yeast BNA2

History
EC 1.13.11.52 created 2006

References
Yamamoto S and Hayaishi O. Tryptophan pyrrolase of rabbit intestine. D- and L-tryptophan-cleaving enzyme or enzymes. J Biol Chem 242:5260-6 (1967) PMID:6065097
Yasui H et al. Interferon enhances tryptophan metabolism by inducing pulmonary indoleamine 2,3-dioxygenase: its possible occurrence in cancer patients. Proc Natl Acad Sci U S A 83:6622-6 (1986) PMID:2428037
Takikawa O et al. Tryptophan degradation in mice initiated by indoleamine 2,3-dioxygenase. J Biol Chem 261:3648-53 (1986) PMID:2419335
Hirata F et al. Indoleamine 2,3-dioxygenase. Characterization and properties of enzyme. O2- complex. J Biol Chem 252:4637-42 (1977) PMID:194886
Dang Y et al. Comparative effects of oxygen on indoleamine 2,3-dioxygenase and tryptophan 2,3-dioxygenase of the kynurenine pathway. Free Radic Biol Med 28:615-24 (2000) PMID:10719243
Littlejohn TK et al. Asp274 and his346 are essential for heme binding and catalytic function of human indoleamine 2,3-dioxygenase. J Biol Chem 278:29525-31 (2003) PMID:12766158
Thomas SR and Stocker R. Redox reactions related to indoleamine 2,3-dioxygenase and tryptophan metabolism along the kynurenine pathway. Redox Rep 4:199-220 (1999) PMID:10731095
Sono M. Spectroscopic and equilibrium studies of ligand and organic substrate binding to indolamine 2,3-dioxygenase. Biochemistry 29:1451-60 (1990) PMID:2334706
